The interplay between ATRX and RECQ5 to regulate distinct subpathways of HR
ATRX and RECQ5 define distinct homologous recombination subpathways. Amira Elbakry, et al. Proc Natl Acad Sci U S A. 2021 Jan 19;118(3):e2010370118. PMC7826375, F6

Model for the interplay between ATRX and RECQ5 to regulate distinct subpathways of HR. Repair of two-ended DSBs by ATRX-mediated HR outcompetes RECQ5, possibly through PCNA binding, thereby suppressing SDSA. Upon the completion of DNA repair synthesis, the resulting JM is not subject to dissolution by BLM and is channelled into the resolution pathway by MUS81 and GEN1, leading to equal probability of CO and non-CO products.

Text mining of the figure suggests these Homo sapiens genes: ATRX, PCNA, MUS81, BLM, GEN1
